Pathway: Carbohydrate degradation
Organism: Escherichia coli O157:H7

Class: Carbohydrate degradation

Member: Ribulose-phosphate 3-epimerase, gene rpe (Z4739), UniProt P0AG09, EC 5.1.3.1
  D-ribulose 5-phosphate = D-xylulose 5-phosphate [RHEA:13677]
  Cofactors: a divalent metal cation
  Function: Catalyzes the reversible epimerization of D-ribulose 5-phosphate to D-xylulose 5-phosphate.
  Evidence for the pathway: by sequence model
